RHEA:59152: marinolic acid--CoA ligase

Enzyme classification: EC 6.2.1.60, marinolic acid--CoA ligase
Equation: pseudomonate C + ATP + CoA = pseudomonoyl-CoA C + AMP + diphosphate
Left side:
- pseudomonate C: CHEBI:142974; formula C26H43O8, charge -1; SMILES C/C(=C\C(=O)OCCCCCCCCC(=O)[O-])C[C@@H]1OC[C@H](C/C=C/[C@@H](C)[C@H](C)O)[C@@H](O)[C@H]1O
- ATP [ATP(4−)]: CHEBI:30616; formula C10H12N5O13P3, charge -4; SMILES Nc1ncnc2c1ncn2[C@@H]1O[C@H](COP(=O)([O-])OP(=O)([O-])OP(=O)([O-])[O-])[C@@H](O)[C@H]1O
- CoA [coenzyme A(4−)]: CHEBI:57287; formula C21H32N7O16P3S, charge -4; SMILES CC(C)(COP(=O)([O-])OP(=O)([O-])OC[C@H]1O[C@@H](n2cnc3c(N)ncnc32)[C@H](O)[C@@H]1OP(=O)([O-])[O-])[C@@H](O)C(=O)NCCC(=O)NCCS
Right side:
- pseudomonoyl-CoA C [pseudomonoyl-CoA C(4−)]: CHEBI:142977; formula C47H74N7O23P3S, charge -4; SMILES C/C(=C\C(=O)OCCCCCCCCC(=O)SCCNC(=O)CCNC(=O)[C@H](O)C(C)(C)COP(=O)([O-])OP(=O)([O-])OC[C@H]1O[C@@H](n2cnc3c(N)ncnc32)[C@H](O)[C@@H]1OP(=O)([O-])[O-])C[C@@H]1OC[C@H](C/C=C/[C@@H](C)[C@H](C)O)[C@@H](O)[C@H]1O
- AMP [adenosine 5'-monophosphate(2−)]: CHEBI:456215; formula C10H12N5O7P, charge -2; SMILES Nc1ncnc2c1ncn2[C@@H]1O[C@H](COP(=O)([O-])[O-])[C@@H](O)[C@H]1O
- diphosphate [diphosphate(3−)]: CHEBI:33019; formula HO7P2, charge -3; SMILES O=P([O-])([O-])OP(=O)([O-])O
Reaction SMILES (left to right): C/C(=C\C(=O)OCCCCCCCCC(=O)[O-])C[C@@H]1OC[C@H](C/C=C/[C@@H](C)[C@H](C)O)[C@@H](O)[C@H]1O.NC1=NC=NC2=C1N=CN2[C@@H]1O[C@H](COP(=O)([O-])OP(=O)([O-])OP(=O)([O-])[O-])[C@@H](O)[C@H]1O.CC(C)(COP(=O)([O-])OP(=O)([O-])OC[C@H]1O[C@@H](N2C=NC3=C2N=CN=C3N)[C@H](O)[C@@H]1OP(=O)([O-])[O-])[C@@H](O)C(=O)NCCC(=O)NCCS>>C/C(=C\C(=O)OCCCCCCCCC(=O)SCCNC(=O)CCNC(=O)[C@H](O)C(C)(C)COP(=O)([O-])OP(=O)([O-])OC[C@H]1O[C@@H](N2C=NC3=C2N=CN=C3N)[C@H](O)[C@@H]1OP(=O)([O-])[O-])C[C@@H]1OC[C@H](C/C=C/[C@@H](C)[C@H](C)O)[C@@H](O)[C@H]1O.NC1=NC=NC2=C1N=CN2[C@@H]1O[C@H](COP(=O)([O-])[O-])[C@@H](O)[C@H]1O.O=P([O-])([O-])OP(=O)([O-])O
Status: approved, chemically balanced.
Cross-references: MetaCyc RXN-19842

Enzymes curated in Swiss-Prot (1 proteins, 1 organisms):
- Pseudoalteromonas sp. (strain SANK 73390): tmlU, Marinolic acid--CoA ligase (F8J3D9; experimental; PMID:25726835)

Literature: PMID:25726835
